Organism: Pseudomonas sp

Sub-pathway: biuret from cyanurate
Step 1 of 1: Cyanuric acid amidohydrolase, gene trzD, UniProt P0A3V5, EC 3.5.2.15
  cyanurate + H2O = 1-carboxybiuret + H(+) [RHEA:70363] PMID:10427042, PMID:22730121
  Regulation: Inhibited by barbituric acid.
  Function: Responsible for the hydrolysis of cyanuric acid, an intermediate formed during catabolism of s-triazine based compounds in herbicides such as atrazine and polymers such as melamine. Catalyzes the hydrolytic opening of the s-triazine ring of cyanuric acid (2,4,6-trihydroxy-s-triazine) to yield carbon dioxide and carboxybiuret, which spontaneously decarboxylates to biuret.
  Evidence for the pathway: curator inference (PMID:10427042)

Pathway: atrazine degradation (xenobiotic degradation) in Pseudomonas sp.
